PARVA: pathway-derived functional interactions
Reactome functional interaction network. Organism: Homo sapiens.

PARVA inhibits (-) [inhibition] AKT1.
PARVA is acted on by [activation, same complex, shared input] ILK, LIMS1.
PARVA is functionally linked, without direction, to [same complex, shared input] LIMS2, PXN, TESK1, TNS1, ZYX.
PARVA is functionally linked, without direction, to [shared input] ACTB, ACTBL2, ACTG1, ACTN1, ACTN2, ACTN4, COL10A1, COL11A1, COL11A2, COL12A1, COL13A1, COL14A1, COL15A1, COL16A1, COL17A1, COL1A1, COL1A2, COL20A1, COL27A1, COL2A1, COL3A1, COL4A1, COL4A2, COL4A3, COL4A4, COL4A5, COL4A6, COL5A1, COL5A2, COL5A3, COL6A1, COL6A2, COL6A3, COL8A1, COL8A2, COL9A1, COL9A2, COL9A3, DMBT1, FLNA, FLNB, FN1, ITGA1, ITGA10, ITGA11, ITGA2, ITGA2B, ITGA3, ITGA4, ITGA5, ITGA6, ITGA7, ITGA8, ITGA9, ITGAD, ITGAE, ITGAL, ITGAM, ITGAV, ITGAX, ITGB1, ITGB2, ITGB4, ITGB5, ITGB6, ITGB7, ITGB8, ITGBL1, LAMA1, LAMA2, LAMA3, LAMA4, LAMA5, LAMB1, LAMB2, LAMB3, LAMB4, LAMC1, LAMC2, LAMC3, NTN4, PTK2, PTK2B, VCL.